Enzyme: 13-hydroxylupanine O-tigloyltransferase
EC 2.3.1.93
Class: Transferases > Acyltransferases > Transferring groups other than aminoacyl groups
Systematic name: (E)-2-methylcrotonoyl-CoA:13-hydroxylupanine O-2-methylcrotonoyltransferase
Also called: tigloyl-CoA:13-hydroxylupanine O-tigloyltransferase; 13-hydroxylupanine acyltransferase

[Reaction]
- (E)-2-methylcrotonoyl-CoA + 13-hydroxylupanine = CoA + 13-[(E)-2-methylcrotonoyl]oxylupanine

[Reactions in KEGG]
- 2-Methylbut-2-enoyl-CoA + 13-Hydroxylupanine <=> CoA + 13-(2-Methylcrotonoyl)oxylupanine (R04205)

[Substrates]
- (E)-2-methylcrotonoyl-CoA; 13-hydroxylupanine

[Products]
- CoA; 13-[(E)-2-methylcrotonoyl]oxylupanine

[Pathways]
- Tropane, piperidine and pyridine alkaloid biosynthesis (map00960)

[Comment]
- Benzoyl-CoA and, more slowly, pentanoyl-CoA, 3-methylbutanoyl-CoA and butanoyl-CoA can act as acyl donors. Involved in the synthesis of lupanine alkaloids.

[Orthologs]
- 13-hydroxylupinine O-tigloyltransferase (HMT, K13610)

[History]
- EC 2.3.1.93 created 1986, modified 2011

[References]
- Wink M and Hartmann T. Enzymatic synthesis of quinolizidine alkaloid esters: a tigloyl-CoA: 13-hydroxylupanine O-tigloyltransferase from Lupinus albus L. Planta 156:560-5 (1982) PMID:24272737
- Okada T et al. Molecular characterization of a novel quinolizidine alkaloid O-tigloyltransferase: cDNA cloning, catalytic activity of recombinant protein and expression analysis in Lupinus plants. Plant Cell Physiol 46:233-44 (2005) PMID:15659437
- Suzuki H et al. A novel O-tigloyltransferase for alkaloid biosynthesis in plants. Purification, characterization, and distribution in Lupinus plants. J Biol Chem 269:15853-60 (1994) PMID:8195240
